Model involving tmem173 Drer
GO-CAM causal activity model. Organism: Danio rerio.
Gene products: sting1, traf6

Activities:
1. protein binding, enabled by sting1 [PMID 31018131]
   input: traf6 [PMID 31018131]
   is causally upstream of or within positive regulation of non-canonical NF-kappaB signal transduction [PMID 31018131]